1-deoxy-D-xylulose 5-phosphate biosynthesis in Heliobacterium modesticaldum (strain ATCC 51547 / Ice1)

Class: Metabolic intermediate biosynthesis

Sub-pathway: 1-deoxy-D-xylulose 5-phosphate from D-glyceraldehyde 3-phosphate and pyruvate
Step 1 of 1: 1-deoxy-D-xylulose-5-phosphate synthase, gene dxs (Helmi_04700), UniProt B0TEJ5, EC 2.2.1.7
  D-glyceraldehyde 3-phosphate + pyruvate + H(+) = 1-deoxy-D-xylulose 5-phosphate + CO2 [RHEA:12605]
  Cofactors: Mg(2+), thiamine diphosphate
  Evidence for the pathway: by sequence model
